ametryne
Homo sapiens, Comparative Toxicogenomics Database, MeSH C100057

Interactions in context:
- CYP1A2 protein results in increased metabolism of ametryne (PMID 8971136)
- POR protein promotes the reaction [CYP1A2 protein results in increased metabolism of ametryne] (PMID 8971136)

Effects on cell and tissue processes:
- ametryne affects androgen receptor signaling pathway, in Cell Line (PMID 39365753)
- ametryne affects intracellular estrogen receptor signaling pathway, in Cell Line (PMID 39365753)
